A KEGG ortholog group

## Reactions catalysed
* (S)-Malate + NAD+ <=> Oxaloacetate + NADH + H+ (R00342)
* (2R)-3-Sulfolactate + NAD+ <=> 3-Sulfopyruvate + NADH + H+ (R07136)

## Pathways
* Citrate cycle (TCA cycle) (map00020)
* Cysteine and methionine metabolism (map00270)
* Sulfoquinovose metabolism (map00566)
* Pyruvate metabolism (map00620)
* Glyoxylate and dicarboxylate metabolism (map00630)
* Carbon fixation in photosynthetic organisms (map00710)
* Metabolic pathways (map01100)
* Biosynthesis of secondary metabolites (map01110)
* Microbial metabolism in diverse environments (map01120)
* Carbon metabolism (map01200)
* Proximal tubule bicarbonate reclamation (map04964)

## Modules
* Citrate cycle (TCA cycle, Krebs cycle) (M00009)
* Citrate cycle, second carbon oxidation, 2-oxoglutarate => oxaloacetate (M00011)
* Glyoxylate cycle (M00012)
* CAM (Crassulacean acid metabolism), dark (M00168)
* C4-dicarboxylic acid cycle, NAD - malic enzyme type (M00171)

## Diseases
* Early infantile epileptic encephalopathy (H00606)

## Functional classification
* Enzymes > 1. Oxidoreductases > 1.1  Acting on the CH-OH group of donors > 1.1.1  With NAD+ or NADP+ as acceptor > 1.1.1.37  (S)-malate dehydrogenase (NAD+, oxaloacetate-forming)

This ortholog is malate dehydrogenase.
KEGG ortholog K00025
Symbol: MDH1
EC: 1.1.1.37

## Genes in model organisms
* Homo sapiens (human): MDH1
* Mus musculus (house mouse): Mdh1
* Drosophila melanogaster (fruit fly): Mdh1
* Caenorhabditis elegans (nematode): mdh-1
* Arabidopsis thaliana (thale cress): c-NAD-MDH1, c-NAD-MDH2, c-NAD-MDH3
* Rattus norvegicus (rat): Mdh1
* Danio rerio (zebrafish): mdh1ab, mdh1aa
* Oryza sativa japonica (Japanese rice): 4336595, PP37

## Cross-references
* GO: 0030060

## References
* Tanaka T et al. Molecular cloning and mapping of a human cDNA for cytosolic malate dehydrogenase (MDH1). Genomics 32:128-30 (1996) PMID:8786100
* Friedrich CA et al. Biochemical and genetic identity of alpha-keto acid reductase and cytoplasmic malate dehydrogenase from human erythrocytes. Ann Hum Genet 52:25-37 (1988) PMID:3052244
